Torres2019 - Contextualized P. pastoris GSMM under glucose growth and various oxygenation levels (BioModels MODEL1910040001): Sphingolipid metabolism
Organism: Komagataella pastoris
52 reactions and 10 genes.

- GDP-D-mannose + Inositol phosphorylceramide, ceramide-1 (24C), yeast-specific -> H+ + GDP + mannose-inositol phosphorylceramide, ceramide-1 (24C), yeast-specific in the cytosol. mannose-inositiol phophorylceramide synthase (ceramide-1, 24C), yeast-specific, encoded by COBRAProtein7 [PAS_chr1-3_0218].
- GDP-D-mannose + Inositol phosphorylceramide, ceramide-1 (26C), yeast-specific -> H+ + GDP + mannose-inositol phosphorylceramide, ceramide-1 (26C), yeast-specific in the cytosol. mannose-inositol phosphorylceramide synthase (ceramide-1, 26C), yeast-specific, encoded by COBRAProtein7 [PAS_chr1-3_0218].
- GDP-D-mannose + Inositol phosphorylceramide, ceramide-2 (24C), yeast-specific -> H+ + GDP + mannose-inositol phosphorylceramide, ceramide-2 (24C), yeast-specific in the cytosol. mannose-inositol phosphorylceramide synthase (ceramide-2, 24C), yeast-specific, encoded by COBRAProtein7 [PAS_chr1-3_0218].
- GDP-D-mannose + Inositol phosphorylceramide, ceramide-2 (26C), yeast-specific -> H+ + GDP + mannose-inositol phosphorylceramide, ceramide-2 (26C), yeast-specific in the cytosol. mannose-inositol phosphorylceramide synthase (ceramide-2, 26C), yeast-specific, encoded by COBRAProtein7 [PAS_chr1-3_0218].
- GDP-D-mannose + Inositol phosphorylceramide, ceramide-3 (24C), yeast-specific -> H+ + GDP + mannose-inositol phosphorylceramide, ceramide-3 (24C), yeast-specific in the cytosol. mannose-inositol phosphorylceramide synthase (ceramide-3, 24C), yeast-specific, encoded by COBRAProtein7 [PAS_chr1-3_0218].
- 0.5798 mannose-inositol phosphorylceramide, ceramide-3 (24C), yeast-specific + 0.3617 mannose-inositol phosphorylceramide, ceramide-3 (26C) + 0.0354 mannose-inositol phosphorylceramide, ceramide-4 (24C), yeast-specific + 0.0231 mannose-inositol phosphorylceramide, ceramide-4 (26C), yeast-specific -> average mannose-inositol phosphorylceramide in the cytosol. Average mannose-inositol phosphorylceramide, no gene assigned.
- 0.0508 Average ceramide + 0.2203 Average glucosylceramide + 0.243 Average Inositol phosphorylceramide + 0.243 Average mannose-(inositol-P)2-ceramide + 0.243 average mannose-inositol phosphorylceramide -> Sphingolipids in the cytosol. Sphingolipid composition, no gene assigned.
- GDP-D-mannose + Inositol phosphorylceramide, ceramide-3 (26C), yeast-specific -> H+ + GDP + mannose-inositol phosphorylceramide, ceramide-3 (26C) in the cytosol. mannose-inositol phosphorylceramide synthase (ceramide-3, 26C), yeast-specific, encoded by COBRAProtein7 [PAS_chr1-3_0218].
- Palmitoyl-CoA + Sphinganine -> H+ + CoA + Ceramide-1 (Sphinganine:n-C16:0) in the cytosol. Ceramide-1 synthase (16C) (EC 2.3.1.24), encoded by COBRAProtein52 [PAS_chr2-2_0193].
- NADP + Ceramide-1 (Sphinganine:n-C16:0) -> H+ + NADPH + Ceramide-1 (Sphinganine:n-C16:1) in the cytosol. Ceramide delta-4 desaturase (C16:0) (EC 1.14.-.-), encoded by COBRAProtein53 [PAS_chr3_0939].
- NADP + Ceramide-1 (Sphinganine:n-C16:1) -> H+ + NADPH + Ceramide-1 (Sphinganine:n-C16:2) in the cytosol. Ceramide delta-8 desaturase (C16:1), encoded by COBRAProtein66 [PAS_chr1-1_0013].
- 0.05979 Ceramide-1 (Sphinganine:n-C18:0) + 0.03923 Ceramide-1 (Sphinganine:n-C16:1) + 0.15172 Ceramide-1 (Sphinganine:n-C18:1) + 0.01136 Ceramide-2' (Sphinganine:n-C16:1OH) + 0.12008 Ceramide-2' (Sphinganine:n-C18:1OH) + 0.03913 Ceramide-2' (Sphinganine:n-C18:2OH) + 0.05362 Phytoceramide(C18:C24) + 0.01888 Phytoceramide(C18:C26) + 0.02215 Ceramide-1 (Sphinganine:n-C16:2) + 0.06015 Ceramide-1 (Sphinganine:n-C18:2) + 0.27266 Ceramide-3 (Phytosphingosine:n-C24:0OH) + 0.15123 Ceramide-3 (Phytosphingosine:n-C26:0OH) -> Average ceramide in the cytosol. Average ceramide, no gene assigned.
- H+ + Oxygen + NADPH + Ceramide-1 (Sphinganine:n-C16:0) -> H2O + NADP + Ceramide-2' (Sphinganine:n-C16:0OH) in the cytosol. Ceramide-2' synthase (16C), encoded by COBRAProtein70 [PAS_chr3_0535].
- NADP + Ceramide-2' (Sphinganine:n-C16:0OH) -> H+ + NADPH + Ceramide-2' (Sphinganine:n-C16:1OH) in the cytosol. Ceramide delta-4 desaturase (C16OH) (EC 1.14.-.-), encoded by COBRAProtein53 [PAS_chr3_0939].
- UDP-glucose + Ceramide-2' (Sphinganine:n-C16:1OH) -> H+ + UDP + Glucosylceramide (18:1;2/16:0;1) in the cytosol. Glucoceramide synthase (C16OH:1) (EC 2.4.1.80), encoded by COBRAProtein51 [PAS_chr3_0357].
- NADP + Ceramide-2' (Sphinganine:n-C16:1OH) -> H+ + NADPH + Ceramide-2' (Sphinganine:n-C16:2OH) in the cytosol. Ceramide delta-8 desaturase (C16OH:1), encoded by COBRAProtein66 [PAS_chr1-1_0013].
- UDP-glucose + Ceramide-2' (Sphinganine:n-C16:2OH) -> H+ + UDP + Glucosylceramide (18:2;2/16:0;1) in the cytosol. Glucoceramide synthase (C16OH:2) (EC 2.4.1.80), encoded by COBRAProtein51 [PAS_chr3_0357].
- 0.05929 Glucosylceramide (18:2;2/16:0;1) + 0.05758 Glucosylceramide (19:2;2/16:0;1) + 0.02209 Glucosylceramide (18:0;2/18:0;1) + 0.03422 Glucosylceramide (18:1;2/18:0;1) + 0.22541 Glucosylceramide (18:2;2/18:0;1) + 0.60141 Glucosylceramide (19:2;2/18:0;1) -> Average glucosylceramide in the cytosol. Average glucoceramide, no gene assigned.
- S-Adenosyl-L-methionine + Ceramide-2' (Sphinganine:n-C16:2OH) -> H+ + S-Adenosyl-L-homocysteine + Ceramide-2' (Sphinganine:n-C16OH:2:9-CH3) in the cytosol. Ceramide C9 methylase (C16OH:2), encoded by COBRAProtein67 [PAS_chr4_0465].
- UDP-glucose + Ceramide-2' (Sphinganine:n-C16OH:2:9-CH3) -> H+ + UDP + Glucosylceramide (19:2;2/16:0;1) in the cytosol. Glucoceramide synthase (C16OH:2:9m) (EC 2.4.1.80), encoded by COBRAProtein51 [PAS_chr3_0357].
- Ceramide-1 (Sphinganine:n-C16:0) + phosphatidyl-1D-myo-inositol, yeast-specific -> 1,2-Diacylglycerol, yeast-specific + Inositol phosphorylceramide, ceramide-1 (16C), yeast-specific in the cytosol. Inositol phosphorylceramide synthase (ceramide-1, 16C), yeast-specific, encoded by COBRAProtein72 [PAS_chr2-2_0330].
- H2O + Inositol phosphorylceramide, ceramide-1 (16C), yeast-specific -> H+ + 1D-myo-Inositol 1-phosphate + Ceramide-1 (Sphinganine:n-C16:0) in the cytosol. inositol phosphorylceramide, ceramide-1 (16C) phospholipase C, encoded by COBRAProtein71 [PAS_chr4_0866].
- Stearoyl-CoA + Sphinganine -> H+ + CoA + Ceramide-1 (Sphinganine:n-C18:0) in the cytosol. Ceramide-1 synthase (18C) (EC 2.3.1.24), encoded by COBRAProtein52 [PAS_chr2-2_0193].
- NADP + Ceramide-1 (Sphinganine:n-C18:0) -> H+ + NADPH + Ceramide-1 (Sphinganine:n-C18:1) in the cytosol. Ceramide delta-4 desaturase (C18:0) (EC 1.14.-.-), encoded by COBRAProtein53 [PAS_chr3_0939].
- NADP + Ceramide-1 (Sphinganine:n-C18:1) -> H+ + NADPH + Ceramide-1 (Sphinganine:n-C18:2) in the cytosol. Ceramide delta-8 desaturase (C18:1), encoded by COBRAProtein66 [PAS_chr1-1_0013].
- H+ + Oxygen + NADPH + Ceramide-1 (Sphinganine:n-C18:0) -> H2O + NADP + Ceramide-2' (Sphinganine:n-C18:0OH) in the cytosol. Ceramide-2' synthase (18C), encoded by COBRAProtein70 [PAS_chr3_0535].
- UDP-glucose + Ceramide-2' (Sphinganine:n-C18:0OH) -> H+ + UDP + Glucosylceramide (18:0;2/18:0;1) in the cytosol. Glucoceramide synthase (C18OH:0) (EC 2.4.1.80), encoded by COBRAProtein51 [PAS_chr3_0357].
- NADP + Ceramide-2' (Sphinganine:n-C18:0OH) -> H+ + NADPH + Ceramide-2' (Sphinganine:n-C18:1OH) in the cytosol. Ceramide delta-4 desaturase (C18OH) (EC 1.14.-.-), encoded by COBRAProtein53 [PAS_chr3_0939].
- UDP-glucose + Ceramide-2' (Sphinganine:n-C18:1OH) -> H+ + UDP + Glucosylceramide (18:1;2/18:0;1) in the cytosol. Glucoceramide synthase (C18OH:1) (EC 2.4.1.80), encoded by COBRAProtein51 [PAS_chr3_0357].
- NADP + Ceramide-2' (Sphinganine:n-C18:1OH) -> H+ + NADPH + Ceramide-2' (Sphinganine:n-C18:2OH) in the cytosol. Ceramide delta-8 desaturase (C18OH:1), encoded by COBRAProtein66 [PAS_chr1-1_0013].
- UDP-glucose + Ceramide-2' (Sphinganine:n-C18:2OH) -> H+ + UDP + Glucosylceramide (18:2;2/18:0;1) in the cytosol. Glucoceramide synthase (C18OH:2) (EC 2.4.1.80), encoded by COBRAProtein51 [PAS_chr3_0357].
- S-Adenosyl-L-methionine + Ceramide-2' (Sphinganine:n-C18:2OH) -> H+ + S-Adenosyl-L-homocysteine + Ceramide-2' (Sphinganine:n-C18OH:2:9-CH3) in the cytosol. Ceramide C9 methylase (C18OH:2), encoded by COBRAProtein67 [PAS_chr4_0465].
- UDP-glucose + Ceramide-2' (Sphinganine:n-C18OH:2:9-CH3) -> H+ + UDP + Glucosylceramide (19:2;2/18:0;1) in the cytosol. Glucoceramide synthase (C18OH:2:9m) (EC 2.4.1.80), encoded by COBRAProtein51 [PAS_chr3_0357].
- Ceramide-1 (Sphinganine:n-C18:0) + phosphatidyl-1D-myo-inositol, yeast-specific -> 1,2-Diacylglycerol, yeast-specific + Inositol phosphorylceramide, ceramide-1 (18C), yeast-specific in the cytosol. Inositol phosphorylceramide synthase (ceramide-1, 18C), yeast-specific, encoded by COBRAProtein72 [PAS_chr2-2_0330].
- H2O + Inositol phosphorylceramide, ceramide-1 (18C), yeast-specific -> H+ + 1D-myo-Inositol 1-phosphate + Ceramide-1 (Sphinganine:n-C18:0) in the cytosol. inositol phosphorylceramide, ceramide-1 (18C) phospholipase C, encoded by COBRAProtein71 [PAS_chr4_0866].
- 0.0995 Inositol phosphorylceramide, ceramide-1 (18C), yeast-specific + 0.017 Inositol phosphorylceramide, ceramide-2 (24C), yeast-specific + 0.0137 Inositol phosphorylceramide, ceramide-2 (26C), yeast-specific + 0.4296 Inositol phosphorylceramide, ceramide-3 (24C), yeast-specific + 0.3691 Inositol phosphorylceramide, ceramide-3 (26C), yeast-specific + 0.0364 Inositol phosphorylceramide, ceramide-4 (24C), yeast-specific + 0.0347 Inositol phosphorylceramide, ceramide-4 (26C), yeast-specific -> Average Inositol phosphorylceramide in the cytosol. Average inositol phosphorylceramide, no gene assigned.
- H+ + Oxygen + NADPH + Ceramide-3 (Phytosphingosine:n-C24:0OH) -> H2O + NADP + Ceramide-4 (Phytosphingosine:n-C24:0:2OH) in the cytosol. Ceramide-4 synthase (24C), encoded by COBRAProtein70 [PAS_chr3_0535].
- phosphatidyl-1D-myo-inositol, yeast-specific + Ceramide-4 (Phytosphingosine:n-C24:0:2OH) -> 1,2-Diacylglycerol, yeast-specific + Inositol phosphorylceramide, ceramide-4 (24C), yeast-specific in the cytosol. Inositol phosphorylceramide synthase (ceramide-4, 24C), yeast-specific, encoded by COBRAProtein72 [PAS_chr2-2_0330].
- H2O + Inositol phosphorylceramide, ceramide-4 (24C), yeast-specific -> H+ + 1D-myo-Inositol 1-phosphate + Ceramide-4 (Phytosphingosine:n-C24:0:2OH) in the cytosol. inositol phosphorylceramide, ceramide-4 (24C) phospholipase C, encoded by COBRAProtein71 [PAS_chr4_0866].
- GDP-D-mannose + Inositol phosphorylceramide, ceramide-4 (24C), yeast-specific -> H+ + GDP + mannose-inositol phosphorylceramide, ceramide-4 (24C), yeast-specific in the cytosol. mannose-inositol phosphorylceramide synthase (ceramide-4, 24C), yeast-specific, encoded by COBRAProtein7 [PAS_chr1-3_0218].
- phosphatidyl-1D-myo-inositol, yeast-specific + mannose-inositol phosphorylceramide, ceramide-4 (24C), yeast-specific -> 1,2-Diacylglycerol, yeast-specific + mannose-(inositol-P)2-ceramide, ceramide-4 (24C), yeast-specific in the cytosol. mannose-(inositol-P)2-ceramide synthase (ceramide-4, 24C), yeast specific, encoded by COBRAProtein73 [PAS_chr3_0735].
- H2O + mannose-(inositol-P)2-ceramide, ceramide-4 (24C), yeast-specific -> H+ + Ceramide-4 (Phytosphingosine:n-C24:0:2OH) + Mannose-(inositol-P)2 in the cytosol. Mannose-(inositol-P)2-ceramide, ceramide-4 (24C) phospholipase C, encoded by COBRAProtein71 [PAS_chr4_0866].
- 0.5881 mannose-(inositol-P)2-ceramide, ceramide-3 (24C), yeast-specific + 0.4012 mannose-(inositol-P)2-ceramide, ceramide-3 (26C), yeast-specific + 0.0107 mannose-(inositol-P)2-ceramide, ceramide-4 (24C), yeast-specific -> Average mannose-(inositol-P)2-ceramide in the cytosol. Average mannose-(inositol-P)2-ceramide, no gene assigned.
- H2O + mannose-inositol phosphorylceramide, ceramide-4 (24C), yeast-specific -> H+ + Ceramide-4 (Phytosphingosine:n-C24:0:2OH) + mannose-1D-myo-Inositol 1-phosphate in the cytosol. Mannose-inositol phosphorylceramide, ceramide-4 (24C) phospholipase C, encoded by COBRAProtein71 [PAS_chr4_0866].
- H+ + Oxygen + NADPH + Ceramide-3 (Phytosphingosine:n-C26:0OH) -> H2O + NADP + Ceramide-4 (Phytosphingosine:n-C26:0:2OH) in the cytosol. Ceramide-4 synthase (26C), encoded by COBRAProtein70 [PAS_chr3_0535].
- phosphatidyl-1D-myo-inositol, yeast-specific + Ceramide-4 (Phytosphingosine:n-C26:0:2OH) -> 1,2-Diacylglycerol, yeast-specific + Inositol phosphorylceramide, ceramide-4 (26C), yeast-specific in the cytosol. Inositol phosphoryceramide synthase (ceramide-4, 26C), yeast-specific, encoded by COBRAProtein72 [PAS_chr2-2_0330].
- H2O + Inositol phosphorylceramide, ceramide-4 (26C), yeast-specific -> H+ + 1D-myo-Inositol 1-phosphate + Ceramide-4 (Phytosphingosine:n-C26:0:2OH) in the cytosol. inositol phosphorylceramide, ceramide-4 (26C) phospholipase C, encoded by COBRAProtein71 [PAS_chr4_0866].
- GDP-D-mannose + Inositol phosphorylceramide, ceramide-4 (26C), yeast-specific -> H+ + GDP + mannose-inositol phosphorylceramide, ceramide-4 (26C), yeast-specific in the cytosol. mannose-inositol phosphorylceramide synthase (ceramide-4, 26C), yeast-specific, encoded by COBRAProtein7 [PAS_chr1-3_0218].
- phosphatidyl-1D-myo-inositol, yeast-specific + mannose-inositol phosphorylceramide, ceramide-4 (26C), yeast-specific -> 1,2-Diacylglycerol, yeast-specific + mannose-(inositol-P)2-ceramide, ceramide-4 (26C), yeast-specific in the cytosol. mannose-(inositol-P)2-ceramide synthase (ceramide-4, 26C), yeast-specific, encoded by COBRAProtein73 [PAS_chr3_0735].
- H2O + mannose-(inositol-P)2-ceramide, ceramide-4 (26C), yeast-specific -> H+ + Ceramide-4 (Phytosphingosine:n-C26:0:2OH) + Mannose-(inositol-P)2 in the cytosol. Mannose-(inositol-P)2-ceramide, ceramide-4 (26C) phospholipase C, encoded by COBRAProtein71 [PAS_chr4_0866].
- H2O + mannose-inositol phosphorylceramide, ceramide-4 (26C), yeast-specific -> H+ + Ceramide-4 (Phytosphingosine:n-C26:0:2OH) + mannose-1D-myo-Inositol 1-phosphate in the cytosol. Mannose-inositol phosphorylceramide, ceramide-4 (26C) phospholipase C, encoded by COBRAProtein71 [PAS_chr4_0866].
- H2O + Ethanolamine phosphate -> Phosphate + Ammonium + Acetaldehyde in the cytosol. ethanolamine-phosphate phosphate-lyase (EC 4.2.3.2), no gene assigned.

Genes: COBRAProtein7, COBRAProtein51, COBRAProtein52, COBRAProtein53, COBRAProtein66, COBRAProtein67, COBRAProtein70, COBRAProtein71, COBRAProtein72, COBRAProtein73